Action of DPEP1 in malignant tumors
Insight into dipeptidase 1: structure, function, and mechanism in gastrointestinal cancer diseases. Lei Wang, et al. Transl Cancer Res. 2024 Dec 27;13(12). PMC11730190, F4

Mechanism of action of DPEP1 in malignant tumors. DPEP1 inhibits the expression of GSK-3β by converting LTD4 and reduces the expression of β-catenin, thus affecting the expression of E-cadherin. DPEP1 activates the PI3K/AKT/mTOR signaling pathway, promoting tumor cell proliferation, invasion, and migration. c-Myc binds to the specific DNA motif and transcriptionally active DPEP1 expression, playing a role in regulating cell growth, apoptosis, and metabolism. ASCL2 can activate DPEP1 and reversely maintain the stability of ASCL2 by inhibiting its ubiquitination. TGF-β and EGFR can both inhibit the expression and function of DPEP1. Meanwhile, TGF-β can directly inhibit E-cadherin, promoting the invasion and migration of tumor cells. DPEP, dipeptidase; EGFR, epidermal growth factor receptor; GPI, glycosylphosphatidylinositol; LTD4, leukotriene D4; LTE4, leukotriene E4; TGF-β, transforming growth factor beta; GSK-3β, glycogen synthase kinase 3 beta; ASCL2, achaete scute complex-like 2; c-Myc, cellular Myc; mTOR, mechanistic target of rapamycin kinase

Candidate Homo sapiens genes, from OCR of the figure and alias matching: EGFR, GPI, ASCL2, DPEP1, CDH1, MYC, MTOR
